b2090 regulon
Escherichia coli str. K-12 substr. MG1655, Abasy Atlas

Regulator gene: pseudo

Activated targets (1):
- GatR, pseudo: strong evidence
